EC 4.1.3.1: isocitrate lyase

Reaction catalysed:
- D-threo-isocitrate = glyoxylate + succinate
Other names: ICL; isocitrase; isocitratase; isocitrate glyoxylate-lyase; isocitritase
Comments:
- The isomer of isocitrate involved is (1R,2S)-1-hydroxypropane-1,2,3-tricarboxylate.
Class: Lyases (EC 4.-.-.-) > Carbon-carbon lyases (EC 4.1.-.-) > Oxo-acid-lyases (EC 4.1.3.-)
Rhea reactions: D-threo-isocitrate = glyoxylate + succinate (RHEA:13245)
Cofactors recorded on its proteins: Mg(2+) (56)
Pathways recorded on its proteins:
- Carbohydrate metabolism; glyoxylate cycle; (S)-malate from isocitrate (55)
- One-carbon metabolism; formaldehyde assimilation via serine pathway (1)

Swiss-Prot proteins (56 in 50 organisms):
- Acinetobacter calcoaceticus: aceA (P28467)
- Arabidopsis thaliana (Mouse-ear cress): ICL (P28297)
- Aspergillus fumigatus (strain ATCC MYA-4609 / CBS 101355 / FGSC A1100 / Af293) (Neosartorya fumigata): icl1 (Q6T267)
- Aspergillus nidulans (strain FGSC A4 / ATCC 38163 / CBS 112.46 / NRRL 194 / M139) (Emericella nidulans): acuD (P28298)
- Brassica napus (Rape): P25248
- Caenorhabditis elegans: icl-1 (Q10663)
- Candida albicans (Yeast): ICL1 (Q9P8Q7)
- Candida glabrata (strain ATCC 2001 / BCRC 20586 / JCM 3761 / NBRC 0622 / NRRL Y-65 / CBS 138) (Yeast) (Nakaseomyces glabratus): ICL1 (Q6FPK7)
- Candida tropicalis (Yeast): ICL1 (P20014)
- Coccidioides immitis (strain RS) (Valley fever fungus): ICL1 (Q96TP5)
- Coprinopsis cinerea (Inky cap fungus) (Hormographiella aspergillata): ACU-7 (O13439)
- Coprinopsis cinerea (strain Okayama-7 / 130 / ATCC MYA-4618 / FGSC 9003) (Inky cap fungus) (Hormographiella aspergillata): ACU-7 (A8NR45)
- Corynebacterium efficiens (strain DSM 44549 / YS-314 / AJ 12310 / JCM 11189 / NBRC 100395): aceA (Q8RQN6)
- Corynebacterium glutamicum (strain ATCC 13032 / DSM 20300 / JCM 1318 / BCRC 11384 / CCUG 27702 / LMG 3730 / NBRC 12168 / NCIMB 10025 / NRRL B-2784 / 534): aceA (P42449)
- Cucumis sativus (Cucumber): P49296
- Cucurbita maxima (Pumpkin) (Winter squash): P93110
- Debaryomyces hansenii (strain ATCC 36239 / CBS 767 / BCRC 21394 / JCM 1990 / NBRC 0083 / IGC 2968) (Yeast) (Torulaspora hansenii): ICL1 (Q6BRY4)
- Dendrobium crumenatum (Tropical pigeon orchid): ICL (Q9SE26)
- Eremothecium gossypii (strain ATCC 10895 / CBS 109.51 / FGSC 9923 / NRRL Y-1056) (Yeast) (Ashbya gossypii): ICL1 (O94198)
- Escherichia coli (strain K12): aceA (P0A9G6)
- Escherichia coli O6:H1 (strain CFT073 / ATCC 700928 / UPEC): aceA (P0A9G7)
- Gibberella zeae (strain ATCC MYA-4620 / CBS 123657 / FGSC 9075 / NRRL 31084 / PH-1) (Wheat head blight fungus) (Fusarium graminearum): ICL1 (Q4HYR2)
- Glycine max (Soybean) (Glycine hispida): ICL1 (P45456), ICL2 (P45457)
- Gossypium hirsutum (Upland cotton) (Gossypium mexicanum): P17069
- Halalkalibacterium halodurans (strain ATCC BAA-125 / DSM 18197 / FERM 7344 / JCM 9153 / C-125) (Bacillus halodurans): aceA (Q9K9H0)
- Haloferax volcanii (strain ATCC 29605 / DSM 3757 / JCM 8879 / NBRC 14742 / NCIMB 2012 / VKM B-1768 / DS2) (Halobacterium volcanii): aceA (D4GTL3)
- Helianthus annuus (Common sunflower): P20699
- Hyphomicrobium methylovorum: aceA (O50078)
- Kluyveromyces lactis (strain ATCC 8585 / CBS 2359 / DSM 70799 / NBRC 1267 / NRRL Y-1140 / WM37) (Yeast) (Candida sphaerica): ICL1 (Q8NJ72)
- Komagataella pastoris (Yeast) (Pichia pastoris): ICL1 (Q9C124)
- Leptosphaeria maculans (Blackleg fungus) (Phoma lingam): ICL1 (Q86ZF1)
- Mycobacterium bovis (strain ATCC BAA-935 / AF2122/97): icl (P0A5H4), aceA (Q7TZA8)
- Mycobacterium leprae (strain TN): aceA (P46831)
- Mycobacterium tuberculosis (strain ATCC 25618 / H37Rv): aceAa (O07718), aceAb (O07717), icl (P9WKK7)
- Mycobacterium tuberculosis (strain ATCC 35801 / TMC 107 / Erdman): icl1 (H8EVV4), aceAb (H8F3R6)
- Mycobacterium tuberculosis (strain CDC 1551 / Oshkosh): icl1 (P9WKK6), icl2 (Q8VJU4)
- Neurospora crassa (strain ATCC 24698 / 74-OR23-1A / CBS 708.71 / DSM 1257 / FGSC 987): acu-3 (P28299)
- Oryza sativa subsp. japonica (Rice): ICL (Q6Z6M4)
- Pinus taeda (Loblolly pine): ICL 8 (Q43097)
- Pseudomonas aeruginosa (strain ATCC 15692 / DSM 22644 / CIP 104116 / JCM 14847 / LMG 12228 / 1C / PRS 101 / PAO1): PA2634 (Q9I0K4)
- Pyricularia oryzae (strain 70-15 / ATCC MYA-4617 / FGSC 8958) (Rice blast fungus) (Magnaporthe oryzae): ICL1 (P0CT06)
- Pyricularia oryzae (strain Y34) (Rice blast fungus) (Magnaporthe oryzae): ICL1 (L7HUY5)
- Rhodococcoides fascians (Rhodococcus fascians): icl (P41554)
- Ricinus communis (Castor bean): P15479
- Saccharomyces cerevisiae (strain ATCC 204508 / S288c) (Baker's yeast): ICL1 (P28240)
- Salmonella typhimurium (strain LT2 / SGSC1412 / ATCC 700720): aceA (P51066)
- Solanum lycopersicum (Tomato) (Lycopersicon esculentum): P49297
- Talaromyces marneffei (Penicillium marneffei): icl1 (Q96WZ5)
- Williopsis jadinii (Torula yeast) (Cyberlindnera jadinii): ICL1 (Q9HFN2)
- Yarrowia lipolytica (strain CLIB 122 / E 150) (Yeast) (Candida lipolytica): ICL1 (P41555)
